SmtB - Desulfovibrionales
Desulfovibrionales, RegPrecise 3

Biological process: Heavy metal resistance
Regulator family: ArsR
Regulator type: Transcription factor
Regulation mode: repressor
Genomes: Desulfovibrio desulfuricans G20 (1 genes); Desulfovibrio vulgaris Hildenborough (1 genes); Desulfovibrio vulgaris str. Miyazaki F (1 genes); Desulfohalobium retbaense DSM 5692 (2 genes); Desulfomicrobium baculatum DSM 4028 (2 genes); Desulfovibrio salexigens DSM 2638 (2 genes)
Most common sites: CATATGAACGATTGCTCATATG, CATATGTATGTTTGTTCATAAA, CGCATGAACAGATGTTCATATG, CATATGAACACGTGTTCATATG, TAATTGAACAATTGATCAAGCG, TACTTGAACAACTATTCAAGCG

Regulated gene orthologs, most conserved first:
- smtB (Transcriptional regulator, ArsR family): 3 of 6 genomes (Dret_2262, Dbac_1470, Desal_1113)
